Text mining of the figure suggests these Homo sapiens genes: G6PD, GPX4, ATM, LRRC45, KEAP1, ALDOA, TKT, LIG4, RAD51, MRE11, APTX, LDHA, CTNNB1, HIF1A, CCND1, CDK4, CDK6, PHGDH, H2AX, SLC7A11

Caption: Mechanisms of tumor aerobic glycolysis regulating DNA damage repair networks in bladder urothelial carcinoma aerobic glycolysis enhances DNA repair and chemoresistance through four integrated mechanisms. First, antioxidant defense and ferroptosis inhibition: PPP-derived NADPH fuels the GSH/GSSG and Trx/TrxR antioxidant systems to reduce oxidative DNA damage. G3P and LRRC45 stabilize NRF2 by disrupting KEAP1 binding, which promotes SLC7A11 transcription and cystine uptake for GSH synthesis. This enables GPX4 to suppress lipid peroxidation and inhibit cisplatin-induced ferroptosis. Second, apoptosis suppression: HK2–VDAC1 interaction prevents Bax-mediated DNA fragmentation, while nuclear PKM2 suppresses p53-PUMA pro-apoptotic signaling. Third, DNA repair pathway enhancement: repair capacity is augmented through ALDOA activation of ATM and DNA-PKcs for DSB repair, nucleotide derived from glycolysis precursors for DNA synthesis, and lactate-mediated promotion of both homologous recombination via MRE11 lactylation and non-homologous end joining via HDAC inhibition. Fourth, cell cycle checkpoint reinforcement: checkpoint control is strengthened through PKM2-cyclin D1/CDK4/6 activation, lactate-induced p21/p27 expression, and ATM-CHK2 signaling for damage surveillance. Generated using adobe Illustrator (version 26.3)
Paper: Regulation of drug resistance in bladder urothelial carcinoma by tumor aerobic glycolysis. Can Weng, et al. J Transl Med. 2026;24(NA). PMC12817764, F2
Pathway figure: Tumor aerobic glycolysis regulating DNA damage repair networks in bladder urothelial carcinoma aerobic glycolysis enhances DNA repair and chemoresistance through four integrated mechanisms
